Relations of Homo sapiens TSGA10 in Comparative Toxicogenomics Database, through Pathway Commons
This database curates links between chemicals and genes. Its gene-to-gene pairs are inferred by rule, often only because both genes are linked to the same chemical, so the cited papers may not show a direct effect.

TSGA10 has its expression controlled by NOG [PMID 27188386].
TSGA10 is affected by (-)-demecolcine [PMID 23649840]; Manganese [PMID 17175027]; Tungsten carbide [PMID 18078969]; acrylamide [PMID 32763439]; aflatoxin B1 [PMID 27153756]; all-trans-retinoic acid [PMID 33167477]; amiodarone [PMID 19774075]; benzo[a]pyrene [PMID 22316170, 27901495]; benzo[e]pyrene [PMID 30157460]; cobalt atom [PMID 18078969]; copper(II) sulfate [PMID 19549813]; cyclosporin A [PMID 20106945]; dorsomorphin [PMID 27188386]; ethyl methanesulfonate [PMID 23649840]; formaldehyde [PMID 23649840]; manganese(II) chloride [PMID 17175027]; methapyrilene [PMID 30157460]; methyl methanesulfonate [PMID 23649840]; methylmercury chloride [PMID 28001369]; p-chloromercuribenzoic acid [PMID 26272509, 27188386]; paracetamol [PMID 22230336, 29067470]; propanal [PMID 26079696]; quercetin [PMID 14750173]; silicon dioxide [PMID 25895662]; valproic acid [PMID 28001369, 29154799].